Regulated entity: IRF2
Type: protein
Organism: Homo sapiens
Identifier: P14316
Protein name: Interferon regulatory factor 2

Curated causal relations that act on it:
IRF2BP1 (Interferon regulatory factor 2-binding protein 1) up-regulates the activity of IRF2 by binding.
  Evidence (PMID 12799427; Homo sapiens, HeLa cell): We have identified two novel proteins that interact specifically with the C-terminal repression domain of Interferon Regulatory Factor-2 (IRF-2). These proteins, which we term IRF-2 binding proteins 1 and 2 (IRF-2BP1 and IRF-2BP2, the latter having two splicing isoforms, A and B), are nuclear proteins, and have the properties of IRF-2-dependent transcriptional co-repressors that can inhibit both enhancer-activated and basal transcription in a manner that is not dependent upon histone deacetylation.

IRF2BP2 (Interferon regulatory factor 2-binding protein 2) up-regulates the activity of IRF2 by binding.
  Evidence (PMID 12799427; Homo sapiens, HeLa cell): We have identified two novel proteins that interact specifically with the C-terminal repression domain of Interferon Regulatory Factor-2 (IRF-2). These proteins, which we term IRF-2 binding proteins 1 and 2 (IRF-2BP1 and IRF-2BP2, the latter having two splicing isoforms, A and B), are nuclear proteins, and have the properties of IRF-2-dependent transcriptional co-repressors that can inhibit both enhancer-activated and basal transcription in a manner that is not dependent upon histone deacetylation.

STAT1 (Signal transducer and activator of transcription 1-alpha/beta) up-regulates the activity of IRF2 by binding.
  Evidence (PMID 15778351; Homo sapiens): We show that IRF-2 forms a complex with STAT1 and the cytokine-responsive region of the TAP1 promoter in any TPO or IFN-gamma target cells tested. Interaction of IRF-2 and STAT1 on the promoter depends on the DNA-binding domain of IRF-2.